Enzyme class EC 1.10.2.-: Oxidoreductases > Acting on diphenols and related substances as donors > With a cytochrome as acceptor

Members:

- EC 1.10.2.1: Deleted entry
- EC 1.10.2.2: Transferred entry: 7.1.1.8 (quinol--cytochrome-c reductase)
